Text mining of the figure suggests these Homo sapiens genes: OLFM4, PLAGL2, TWF1, GAB2, DOCK1, PTEN, SMAD2, FBN1
Text mining of the figure suggests these Mus musculus genes: Olfm4, Plagl2, Twf1, Gab2, Dock1, Pten, Smad2, Fbn1

Caption: The pleiotropic role of miR-486-5p in manipulating several target genes in different cellular contexts.miR-486-5p has several targets in different malignant and non-malignant conditions. It modulates the expression of several target proteins such as TGF-β activated kinase1, PTEN, DOCK1,IGF- signaling pathway, KIAA1199, FBN1, FOXO1, PI3K-AKT,SMAD2, FGF9, PIK3RI, TWF1, GAB2, OLFM4 and PLAGL2.
Paper: MicroRNA-486-5p and microRNA-486-3p: Multifaceted pleiotropic mediators in oncological and non-oncological conditions. Aisha M. ElKhouly, et al. Noncoding RNA Res. 2020 Mar;5(1):11-21. PMC6971376, F4
Pathway figure: Pleiotropic role of miR-486-5p in manipulating several target genes in different cellular contexts.miR-486-5p has several targets in different malignant and non-malignant conditions
